PRKCD (protein kinase C, delta)
Signalling relations curated in SPIKE. Organism: Homo sapiens.

Member of: PRKC (family)
Upstream: HSPB1 inhibits (-) PRKCD by mrna stability [Kim 2007, PMID 17616692]
Upstream: ABL1 activates (+) PRKCD by phosphorylation [Kharbanda 1997, PMID 9109492] [Colicelli 2010, PMID 20841568] [Lu 2007, PMID 17126298] [Lukosz 2009, PMID 19737086]
Upstream: DAG activates (+) PRKCD [Nishizuka 1992, PMID 1411571]
Downstream: PRKCD inhibits (-) PRKDC by phosphorylation [Lukosz 2009, PMID 19737086]
Downstream: PRKCD inhibits (-) STAT3 by phosphorylation [Jain 1999, PMID 10446219]
Downstream: PRKCD activates (+) ADCY5 by transcription regulation [Larivi?re 2007, PMID 17185372]
Downstream: PRKCD activates (+) ELAVL1 by phosphorylation [Doller 2008, PMID 18285462]
Downstream: PRKCD activates (+) ADCY7 [Larivi?re 2007, PMID 17185372]
Downstream: PRKCD activates (+) DVL by phosphorylation [Wang 2009, PMID 19671746]
Interacts with: SP1 [PMID 19169273]; STAT3 [PMID 10446219]; SRC (IP) [PMID 15851033]; SLK [PMID 10383400]; FYN (Y2H) [PMID 17145710]; MAP2K4 [PMID 11335711]; CDCP1 (IP) [PMID 15851033]; DVL1 [PMID 12842914, 18653728]; C1QBP (IP) [PMID 16713569]; NCF1 [PMID 17069809]; ABL1 (IP) [PMID 16631755]; PRKCD [PMID 17603046]; PRKCD [PMID 17603046]